Candidate Homo sapiens genes, from OCR of the figure and alias matching: CD28, ZAP70, CTLA4

Caption: Axels and brakes in the immune reaction. Immune reaction against a certain antigen is regulated both positively (axels) and negatively (brakes). a Axels (positive regulation). A main pathway is the stimulation of T cells by antigen presented in the context of major histocompatibility complex (MHC) class II molecules by antigen-presenting cells (APC) and recognition of antigen-MHC class II complexes by the T cell antigen receptor (TCR) on T cells (signal 1). In addition to signal 1, a costimulatory signal induced by the interaction of the CD28 receptor on T cells with its ligands, B7 [B7.1 (CD80) and B7.2 (CD86)] (signal 2), is necessary to start the immune reaction against antigen. b Brakes (negative regulation). CTLA4, a receptor expressed on T cells, recognizes as ligands the same B7 molecules as those recognized by CD28 and inhibits the immune reaction at both the level of ligand recognition by competing with the same ligands as those of CD28 and the level of signal transduction in the CD28-mediated costimulatory pathway. PD-1 is another receptor expressed on T cells acting as a negative regulator of the immune reaction. Upon recognition of its ligands, PDL1 (also known as B7-H1 or CD274) and PDL2 (B7-DC or CD273), PD-1 negatively regulates the immune reaction by inhibiting the TCR signaling pathway (signal 1) through inactivation of ZAP70, a major integrator of TCR-mediated signaling. PD-1 also inhibits the CD28-mediated costimulatory pathway (signal 2) by inhibiting PI3 kinase (PI3 K). c Axels without brakes. Inhibition of PD-1 and CTLA4 by anti-PD-1 and anti-CTLA4 antibodies strongly activates the immune reaction, leading to a beneficial effect on cancers and malignant tumors, but a harmful effect on autoimmunity and immune-related diseases, including type 1 diabetes
Paper: Immune checkpoint therapy and type 1 diabetes. Hiroshi Ikegami, et al. Diabetol Int. 2016 Sep;7(3):221-227. PMC6224991, F1
Pathway figure: Axels and brakes in the immune reaction
